Pathway figure: InTouch Integrated Care Framework – Reimagining Integrated Health Service Delivery
Paper: The inTouch Integrated Care Framework – Reimagining Integrated Health Service Delivery. Kathy Eljiz, et al. Int J Integr Care. 2025 Aug 29;25(3). PMC12396184, F3

Caption: inTouch Planned Care for Better Health Pathway
